MNXR157119: Exchange of Stearoyl Ethanolamide

Reaction: N-octadecanoyl ethanolamine (MNXM82718) [side 1] = N-octadecanoyl ethanolamine (MNXM82718) [side 2]
Mass and charge balanced. Transport between compartments.
Compounds:
- N-octadecanoyl ethanolamine (MNXM82718; chebi:85299), C20H41NO2, charge 0, SMILES CCCCCCCCCCCCCCCCCC(=O)NCCO

The same reaction in each source database:
- BiGG EX_steeth_e (Exchange of Stearoyl Ethanolamide): Stearoyl Ethanolamide [model boundary] = Stearoyl Ethanolamide [extracellular]
